Schematic view of the miR390‐TAS3‐ARF pathway in the wild‐type, rdr6, and TAS3i plants
Recovery of RNA‐dependent RNA polymerase 6 gene‐knockout phenotypes in Nicotiana benthamiana via in vivo generation of inverted repeat construct of the trans‐acting short interference RNA3 sequence. Kouki Matsuo, et al. Plant J. 2025 Jul 18;123(2). PMC12274081, F1

Schematic view of the miR390‐TAS3‐ARF pathway in the wild‐type, rdr6, and TAS3i plants.In the rdr6 plants, the function of RDR6 is lost, impairing the negative regulation of the ARF genes. In the TAS3i plants, the function of RDR6 is lost; the double‐stranded RNA of the NbTAS3 sequence is supplied from the NbTAS3 inverted repeat expression cassette. Thus, the negative regulation of ARF genes could be recovered

Text mining of the figure suggests these Homo sapiens genes: AGO1, ARF4, ARF3
